Biosynthesis of tridecaptin A in Paenibacillus terrae

Organism: Paenibacillus terrae (NCBI taxon 159743)
Biosynthetic class: NRPS, Type I
Locus: KF111342.1
Annotation: completeness unknown, quality questionable.

Compounds
- tridecaptin A: C73H116N17O20, 1549.8504 Da; SMILES CCC(C)CCC(CC(=O)N[C@H](C(C)C)C(=O)N[C@H](CCN)C(=O)NCC(=O)N[C@H](CO)C(=O)N[C@H](CC1=CNC2=CC=CC=C21)C(=O)N[C@@H](CO)C(=O)N[C@@H](CCN)C(=O)N[C@H](CCN)C(=O)N[C@@H](CC3=CC=CC=C3)C(=O)N[C@@H](CCC(=O)O)C(=O)N[C@@H](C(C)C)C(=O)N[C@H]([C@@H](C)CC)C(=O)N[C@@H](C)C(=O)O)O; bioactivity: Antibiotic (antibacterial); structure evidence: NMR [doi:10.1002/cbic.201300595]

Assembly line
Modules named Unk have no recorded position, so they may be out of order or listed twice.
Module Unk01 on triD (NRPS type1): adenylation selecting valine [Structure-based inference [doi:10.1002/cbic.201300595]]. inactive
Module Unk02 on triD (NRPS type1): adenylation selecting 2,4-diaminobutyric acid [Structure-based inference [doi:10.1002/cbic.201300595]]. inactive
Module Unk03 on triD (NRPS type1): adenylation selecting glycine [Structure-based inference [doi:10.1002/cbic.201300595]]. inactive
Module Unk04 on triD (NRPS type1): adenylation selecting serine [Structure-based inference [doi:10.1002/cbic.201300595]]. inactive
Module Unk05 on triD (NRPS type1): adenylation selecting tryptophan [Structure-based inference [doi:10.1002/cbic.201300595]]. inactive
Module Unk06 on triD (NRPS type1): adenylation selecting serine [Structure-based inference [doi:10.1002/cbic.201300595]]. inactive
Module Unk07 on triD (NRPS type1): adenylation selecting 2,4-diaminobutyric acid [Structure-based inference [doi:10.1002/cbic.201300595]]. inactive
Module Unk08 on triD (NRPS type1): adenylation selecting 2,4-diaminobutyric acid [Structure-based inference [doi:10.1002/cbic.201300595]]. inactive
Module Unk09 on triD (NRPS type1): adenylation selecting phenylalanine [Structure-based inference [doi:10.1002/cbic.201300595]]. inactive
Module Unk10 on triD (NRPS type1): adenylation selecting glutamic acid [Structure-based inference [doi:10.1002/cbic.201300595]]. inactive
Module Unk11 on triE (NRPS type1): adenylation selecting valine [Structure-based inference [doi:10.1002/cbic.201300595]]. inactive
Module Unk12 on triE (NRPS type1): adenylation selecting isoleucine [Structure-based inference [doi:10.1002/cbic.201300595]]. inactive
Module Unk13 on triE (NRPS type1): adenylation selecting alanine [Structure-based inference [doi:10.1002/cbic.201300595]]. inactive

Genes, in cluster order
- triA (AHF21225.1): TriA. predicted role: biosynthetic, additional; domain order Thioesterase
- triB (AHF21226.1): TriB. predicted role: transport
- triC (AHF21227.1): TriC. predicted role: transport
- triD (AHF21228.1): TriD. predicted role: biosynthetic; domain order Condensation_Starter - AMP-binding - PCP - Epimerization - TIGR01720 - Condensation_DCL - AMP-binding - PCP - Epimerization - TIGR01720 - Condensation_DCL - AMP-binding - PCP - Epimerization - TIGR01720 - Condensation_DCL - AMP-binding - PCP - Epimerization - TIGR01720 - Condensation_DCL - AMP-binding - PCP - Epimerization - TIGR01720 - Condensation_DCL - AMP-binding - PCP - Condensation_LCL - AMP-binding - PCP - Condensation_LCL - AMP-binding - PCP - Epimerization - TIGR01720 - Condensation_DCL - AMP-binding - PCP - Condensation_LCL - AMP-binding - PCP - Condensation_LCL
- triE (AHF21229.1): TriE. predicted role: biosynthetic; domain order AMP-binding - PCP - Condensation_LCL - AMP-binding - PCP - Epimerization - TIGR01720 - Condensation_DCL - AMP-binding - PCP - Thioesterase

References: doi:10.1002/cbic.201300595, doi:10.1021/jm401779d